A glycan

Properties:
Mass: 666.6
Composition: (Man)4

Reactions:
UDP-N-acetyl-D-glucosamine + G00172 <=> UDP + G07376 (R06014, EC 2.4.1.138)

This glycan is (Man)4.
KEGG glycan G00172

Comment:
Same as: C04861

Cross-references:
CCSD
:
8317
8328
8645
8985
9005
11134
11198
11289
11385
14066
15581
16497
20782
21995
22033
23964
24496
24501
27920
29049
29835
33813
38693
49125
GlyTouCan:
G44688AW
JCGGDB:
JCGG-STR007934
